Class: enzyme

Ligands:
1. compound 6 [PMID: 17948018] (inhibitor, inhibition, selective; pIC50 6.2; human; PMID 17948018)

Target: ubiquitin C-terminal hydrolase L3
Family: C12: Ubiquitin C-terminal hydrolase
Genes: human UCHL3; mouse Uchl3; rat Uchl3